Organism: Salinibacter ruber (strain DSM 13855 / M31)

Sub-pathway: S-adenosyl-L-methionine from L-methionine
Step 1 of 1: S-adenosylmethionine synthase, gene metK (SRU_2755), UniProt Q2RYY4, EC 2.5.1.6
  L-methionine + ATP + H2O = S-adenosyl-L-methionine + phosphate + diphosphate [RHEA:21080]
  Cofactors: Mg(2+), K(+)
  Location: Cytoplasm
  Evidence for the pathway: by sequence model

Pathway: S-adenosyl-L-methionine biosynthesis (amino-acid biosynthesis) in Salinibacter ruber (strain DSM 13855 / M31).
